4-Nitroquinoline 1-oxide (cpd02195) in ModelSEED biochemistry

formula C9H6N2O3, charge 0, mass 190.0; SMILES O=[N+]([O-])c1cc[n+]([O-])c2ccccc12; InChIKey YHQDZJICGQWFHK-UHFFFAOYSA-N

Synonyms: 4-Nitroquinoline N-oxide; 4-Nitroquinoline-1-oxide; 4-Nitroquinoline-N-oxide; 4-nitroquinoline N-oxide; 4-nitroquinoline-N-oxide; Nitrochin

KEGG C03474; MetaCyc 4-NITROQUINOLINE-N-OXIDE; ChEBI 16907

Formed in:
- H2O + 4-Hydroxyaminoquinoline N-oxide + 2 NAD-P-OR-NOP <=> 2 H+ + 4-Nitroquinoline 1-oxide + 2 NADH-P-OR-NOP (rxn17262, EC 1.7.1.9)
Consumed in:
- 2 NADH + 2 H+ + 4-Nitroquinoline 1-oxide => H2O + 2 NAD + 4-Hydroxyaminoquinoline N-oxide (rxn02951, EC 1.7.1.9)
- 2 NADPH + 2 H+ + 4-Nitroquinoline 1-oxide => H2O + 2 NADP + 4-Hydroxyaminoquinoline N-oxide (rxn02952, EC 1.7.1.9)